ochratoxin A + H2O = ochratoxin alpha + L-phenylalanine
Rhea reaction RHEA:72751

Left side:
- ochratoxin A [ochratoxin A(1−)]: CHEBI:166829; formula C20H17ClNO6, charge -1; SMILES C[C@@H]1Cc2c(Cl)cc(C(=O)N[C@@H](Cc3ccccc3)C(=O)[O-])c(O)c2C(=O)O1
- H2O [water]: CHEBI:15377; formula H2O, charge 0; SMILES O
Right side:
- ochratoxin alpha [ochratoxin α(1−)]: CHEBI:192527; formula C11H8ClO5, charge -1; SMILES C[C@@H]1Cc2c(Cl)cc(C(=O)[O-])c(O)c2C(=O)O1
- L-phenylalanine [L-phenylalanine zwitterion]: CHEBI:58095; formula C9H11NO2, charge 0; SMILES [NH3+][C@@H](Cc1ccccc1)C(=O)[O-]
Reaction SMILES (left to right): C[C@@H]1CC2=C(Cl)C=C(C(=O)N[C@@H](CC3=CC=CC=C3)C(=O)[O-])C(O)=C2C(=O)O1.[H]O[H]>>C[C@@H]1CC2=C(C(=O)O1)C(O)=C(C(=O)[O-])C=C2Cl.[NH3+][C@@H](CC1=CC=CC=C1)C(=O)[O-]
Status: approved, chemically balanced.
Cross-references: MetaCyc RXN-21094

Enzymes curated in Swiss-Prot (3 proteins, 3 organisms):
- Aspergillus niger: Am2, Ochratoxinase (A0A075TJ05; physiological direction left-to-right; experimental; PMID:24947135)
- Aspergillus niger (strain ATCC 1015 / CBS 113.46 / FGSC A1144 / LSHB Ac4 / NCTC 3858a / NRRL 328 / USDA 3528.7): Am2, Ochratoxinase (G3XP38; physiological direction left-to-right; experimental; PMID:24947135)
- Aspergillus niger (strain ATCC MYA-4892 / CBS 513.88 / FGSC A1513): Am2, Ochratoxinase (A2R2V4; physiological direction left-to-right; experimental; PMID:24947135)

Literature: PMID:24947135, PMID:34356666
